C1a-C8x:*-C8y:C8y-C8y; C1a-C8x:*-C8y:C8y-C8y
KEGG reaction class RC00958 (atom-type changes at the reaction centre, the different atoms and the matched atoms)

Substrate-product pairs:
* Riboflavin / 6,7-Dimethyl-8-(D-ribityl)lumazine

Reactions:
* 2 6,7-Dimethyl-8-(D-ribityl)lumazine <=> Riboflavin + 5-Amino-6-(1-D-ribitylamino)uracil (R00066)

Pathways:
* Riboflavin metabolism (rn00740)
* Metabolic pathways (rn01100)
* Biosynthesis of secondary metabolites (rn01110)
* Biosynthesis of cofactors (rn01240)

Orthologs:
* riboflavin synthase [EC:2.5.1.9] (K00793)
